Ingenuity “Coagulation System” and “Acute Phase Response Signaling” canonical pathway effects identified from novel right ventricular biomarkers as inputs
Right Ventricular Myocardial Biomarkers in Human Heart Failure. THOMAS G. DI SALVO, et al. J Card Fail. 2015 May;21(5):398-411. PMC6482959, F5

Ingenuity “Coagulation System” and “Acute Phase Response Signaling” canonical pathway effects identified from novel right ventricular biomarkers as inputs. (A) Ingenuity “Coagulation System” canonical pathway. Given the observed down-regulation of SERPINA5 and F8, Ingenuity predicts activation of the F3/F5a/F7a/F10a complex, F2a, Protein C, Fibrin, F13a, and Fibrin cross-link polymer (brown). (B) Ingenuity “Acute Phase Response Signaling” canonical pathway. Given the observed down-regulation of SERPINA5 and F8, Ingenuity predicts widespread inhibition of a variety of acute phase signaling effectors, including STAT3, NF-κB, c-JUN, NF-IL6, glucocorticoid receptors, and corticosteroid receptors (blue). (Color version of the figure is available online.)
